UGT1A3 (Homo sapiens): relations recorded in PathBank
These relations were computed from reaction records, so a cited paper may support only one of the underlying steps.

UGT1A3 catalyses a step that follows the step catalysed by CYP2D6 [PMID 12920162, 15625333, 16595712, 21241245].